(25S)-3-Oxocholest-4-en-26-oyl-CoA
KEGG compound C20840

Properties
* Formula: C48H76N7O18P3S
* Exact mass: 1163.4180
* Mol weight: 1164.14

Reactions
* ATP + Delta4-Dafachronic acid + CoA <=> AMP + Diphosphate + (25S)-3-Oxocholest-4-en-26-oyl-CoA (R10770, EC 6.2.1.42)
* (25R)-3-Oxocholest-4-en-26-oyl-CoA <=> (25S)-3-Oxocholest-4-en-26-oyl-CoA (R13462, EC 5.1.99.4)
* (25S)-3-Oxocholest-4-en-26-oyl-CoA + Acceptor <=> 3-Oxocholest-4,24-dien-26-oyl-CoA + Reduced acceptor (R13463, EC 1.3.99.-)

Pathways
* Steroid degradation (map00984)
* Microbial metabolism in diverse environments (map01120)

Cross-references
* PubChem: 254741306
* PDB-CCD: 5JB[PDBj]
